Regulator: NFKB1 (nuclear factor kappa B subunit 1) (part 2 of 7)
Species: Homo sapiens
Database: CollecTRI2
Regulator class: DNA-binding transcription factor
Content: signed links from curated resources and from text mining of abstracts (ExTRI2); counts in brackets are statements of an increase or a decrease

Activated targets, continued:
- CHI3L1: ExTRI2; PMID 25681350
- CHIA: ExTRI2; PMID 33828480
- CHL1: ExTRI2; PMID 19672967
- CHP1: ExTRI2; PMID 9781666, 25527634, 11244505
- CHST2: ExTRI2 (4 up, 0 down); PMID 22446378, 18849568
- CHUK: ExTRI2 (7 up, 7 down); PMID 22290291, 24215713, 19728335, 32687454, 37847185, 37605307, 30119182, 20501937 and 9 more
- CIITA: ExTRI2 (2 up, 0 down); PMID 21481937, 11675374, 21216962
- CITED2: ExTRI2; PMID 21098220
- CKLF (chemokine like factor): ExTRI2 (2 up, 0 down); PMID 34385606
- CLDN1: ExTRI2 (5 up, 4 down); PMID 29524521, 28292027, 29635128, 25562426, 37526282, 25959385, 37761113, 27487982 and 2 more
- CLDN2: ExTRI2 (7 up, 1 down); PMID 28057758, 30289450, 29597147, 28608828, 28073341
- CLDN3: ExTRI2; PMID 33439776
- CLDN4: ExTRI2; PMID 37643553
- CLDN7: ExTRI2 (4 up, 0 down); PMID 20077120, 32093310
- CLEC4E: ExTRI2 (6 up, 0 down); PMID 28017324, 21282371, 25202022
- CLIC4: ExTRI2; PMID 15695400
- CLPP: ExTRI2; PMID 33428903
- CLSPN: ExTRI2; PMID 20657549, 35334531
- CLSTN2: ExTRI2; PMID 17341303
- CLU: ExTRI2; PMID 12221085, 16157419
- CMIP: ExTRI2; PMID 19019440, 22507836
- CMPK1: ExTRI2; PMID 23161002
- CNR1: ExTRI2 (3 up, 0 down); PMID 18287809, 21525939, 25704169
- CNR2: ExTRI2 (2 up, 0 down); PMID 11483210, 25704169, 21525939
- COL11A2: ExTRI2 (3 up, 1 down); PMID 31703572, 22129539, 28108625, 27470347
- COL18A1: ExTRI2 (3 up, 0 down); PMID 25902165
- COL1A2: ExTRI2, HTRI, TRRUST, DoRothEA_A (4 up, 6 down); PMID 10201951, 14722113, 14603527, 12393755, 29927450, 38059912, 12393033, 17538965 and 1 more
- COL5A1: ExTRI2; PMID 34687046
- COL5A3: ExTRI2; PMID 34687046
- COL7A1: ExTRI2, TRRUST; PMID 10086338
- COMMD3: ExTRI2; PMID 36092163
- COMMD7: ExTRI2 (2 up, 0 down); PMID 27129158
- COPS5: ExTRI2; PMID 27960080
- COPS8: ExTRI2; PMID 28423737
- COQ7: ExTRI2; PMID 19390650
- COX4I1: ExTRI2; PMID 29500959
- CP: ExTRI2 (2 up, 0 down); PMID 20727382, 35663475
- CPB2: ExTRI2; PMID 22217421
- CPE (carboxypeptidase E): ExTRI2; PMID 25374060
- CPNE7: ExTRI2; PMID 34650058
- CR2: ExTRI2, HTRI, TRRUST, DoRothEA_A; PMID 12444129, 17140663, 17513763
- CREB1: ExTRI2 (7 up, 2 down); PMID 10585438, 29083535, 29104484, 11988318, 26635523, 23407882, 12471138
- CREB3: ExTRI2, TRRUST (3 up, 0 down); PMID 17296613, 25077563
- CREB3L3: ExTRI2; PMID 25873397
- CREBBP: ExTRI2; PMID 6799258
- CRH: ExTRI2 (10 up, 0 down); PMID 24276461, 29374256, 23385670, 22734038, 26307012, 30642670, 25926400, 23239753
- CRHR1: ExTRI2, TRRUST (2 up, 0 down); PMID 20233629
- CRP: ExTRI2, HTRI, TRRUST, DoRothEA_A (21 up, 0 down); PMID 18684932, 12667216, 17704137, 17513780, 11035101, 17652082, 36946778, 22093830 and 4 more
- CRYGEP (crystallin gamma E, pseudogene): ExTRI2; PMID 34938730
- CRYZ: ExTRI2 (2 up, 0 down); PMID 15548947
- CSF1: ExTRI2, TRRUST, TFactS, CytReg, DoRothEA_A (5 up, 2 down); PMID 18566389, 11949945, 7583532, 10919279
- CSF2: ExTRI2, TRRUST, TFactS, CytReg, DoRothEA_A (90 up, 4 down); PMID 18285351, 11418664, 9190901, 10608823, 14741709, 12760745, 23079711, 21822313 and 88 more
- CSF3: ExTRI2, TFactS, CytReg (31 up, 0 down); PMID 7513199, 26114754, 19570854, 17228364, 12708493, 20809699, 22843381, 24239845 and 20 more
- CSH1: ExTRI2; PMID 25150190
- CSNK2A1 (casein kinase 2 alpha 1): ExTRI2, TRRUST, TFactS, DoRothEA_A (2 up, 0 down); PMID 19027835, 29085386
- CTH: ExTRI2 (8 up, 1 down); PMID 29044685, 26631093, 31984539, 24866963, 23872072, 23877364
- CTHRC1: ExTRI2; PMID 25263696
- CTNNB1: ExTRI2 (14 up, 9 down); PMID 25175023, 24712725, 21610149, 26996564, 20199390, 31487049, 28731277, 26060255 and 14 more
- CTPS1: ExTRI2; PMID 34281398
- CTRL (chymotrypsin like): ExTRI2; PMID 12915888
- CTSB: ExTRI2, TRRUST, TFactS, DoRothEA_A (11 up, 3 down); PMID 15102937, 18598236, 17442971, 27039805, 26940200, 17849265, 35291620, 17195214 and 1 more
- CTSK: ExTRI2 (12 up, 2 down); PMID 15381721, 35082271, 26760306, 31937805, 21960547, 38014468, 29908722, 16267019 and 2 more
- CTSL: ExTRI2; PMID 25629551, 16928772, 26876299
- CTSS: ExTRI2 (3 up, 0 down); PMID 36982499, 34208434
- CTTN: ExTRI2; PMID 16652145
- CUL5: ExTRI2; PMID 28983072
- CUL7: ExTRI2; PMID 32252802
- CX3CL1: ExTRI2 (36 up, 1 down); PMID 23026294, 15111313, 18230685, 18436581, 14514721, 26310926, 29867042, 24362517 and 20 more
- CXCL1: ExTRI2, TRRUST, TFactS, CytReg, DoRothEA_A (76 up, 4 down); PMID 10530453, 15958549, 11112786, 16040075, 7479086, 21822313, 26252654, 10096573 and 78 more
- CXCL10: ExTRI2, TRRUST, TFactS, CytReg, GEREDB, NTNU Curated, DoRothEA_A (162 up, 8 down); PMID 16982926, 20164184, 24701034, 16818736, 19479051, 19342664, 16253303, 19929594 and 137 more
- CXCL11: ExTRI2, CytReg, GEREDB (15 up, 0 down); PMID 17202361, 17274000, 11591697, 26901772, 30744691, 19939453, 20650898, 36935549 and 2 more
- CXCL12: ExTRI2, TRRUST (25 up, 3 down); PMID 17530707, 29909021, 20923761, 23311761, 23042611, 25043127, 24929539, 19502791 and 17 more
- CXCL13: ExTRI2 (8 up, 0 down); PMID 19502791, 32213567, 35549409, 33894331, 19807029, 19251935, 28402859, 22503542 and 2 more
- CXCL16: ExTRI2 (11 up, 0 down); PMID 29326688, 16410312, 17258089, 29800106, 22278019, 22396537, 30710793, 25345539 and 3 more
- CXCL2: ExTRI2, TRRUST, TFactS, CytReg, DoRothEA_A (5 up, 0 down); PMID 17363596, 15722553, 15132979, 28266569, 34669155, 34824546
- CXCL3: ExTRI2, TFactS, CytReg, DoRothEA_A (113 up, 4 down); PMID 15722553, 33609307, 11259370, 15132979, 14597166, 22144489, 18199646, 29643149 and 93 more
- CXCL5 (C-X-C motif chemokine ligand 5): ExTRI2, HTRI, TRRUST, CytReg, DoRothEA_A (17 up, 1 down); PMID 11559712, 32416730, 20811049, 21282514, 34237033, 31636124, 27737879, 30429105 and 10 more
- CXCL6: ExTRI2 (5 up, 0 down); PMID 30634975, 32416730, 16721367, 34049975, 22157716, 36624683, 20816834
- CXCL8: ExTRI2, HTRI, TRRUST, TFactS, CytReg, DoRothEA_A (1457 up, 65 down); PMID 7876168, 10506755, 10530453, 11297551, 11512674, 11564889, 12058956, 15350531 and 1356 more
- CXCL9: ExTRI2, TFactS, CytReg, GEREDB (30 up, 1 down); PMID 19157479, 12403783, 17274000, 20119859, 12946268, 15154616, 22676364, 12226082 and 14 more
- CXCR1: ExTRI2 (6 up, 1 down); PMID 24770886, 17533374, 37567327, 37207443, 32248596, 29256349, 22157716
- CXCR2: ExTRI2, TRRUST (10 up, 0 down); PMID 19156404, 18555777, 17533374, 20870895, 29705238, 20519647, 35262949, 34911941 and 2 more
- CXCR3: ExTRI2 (5 up, 0 down); PMID 30177620, 15249208
- CXCR4: ExTRI2, TRRUST (88 up, 7 down); PMID 12690099, 20068066, 20157762, 32881844, 29453972, 24511119, 25527973, 16840440 and 69 more
- CXCR5: ExTRI2, NTNU Curated (7 up, 0 down); PMID 21677778, 21469117, 32802892, 9786883, 35273149, 24732574, 25786345, 27909439
- CXCR6: ExTRI2 (3 up, 0 down); PMID 25345539, 17178924, 31199046
- CYBA: ExTRI2 (4 up, 1 down); PMID 18523147, 26108185, 26297216, 33675999, 24352801
- CYBB: ExTRI2 (23 up, 3 down); PMID 18523147, 33615888, 25752509, 33757467, 16407283, 23306835, 23386616, 36996623 and 13 more
- CYCS: ExTRI2 (2 up, 0 down); PMID 28276104, 15326191, 30765600, 27084536
- CYP19A1: ExTRI2, TRRUST, TFactS, DoRothEA_A (10 up, 7 down); PMID 15459115, 33776924, 23485457, 23880231, 17049843, 31992765, 21372033, 34971586 and 1 more
- CYP1B1: ExTRI2 (5 up, 0 down); PMID 18396263, 29232759, 32260461, 35217024
- CYP24A1: ExTRI2 (5 up, 0 down); PMID 26567049, 36255661
- CYP3A7: ExTRI2, TRRUST; PMID 19928584, 19275551, 11495920
- CYP4B1: NTNU Curated; PMID 15048876
- DAPK3: ExTRI2; PMID 34822840
- DCN: ExTRI2 (5 up, 0 down); PMID 22414830, 12221085, 9089489
- DCST1: ExTRI2; PMID 34414241
- DCSTAMP: ExTRI2 (3 up, 0 down); PMID 20515776, 17402846, 33182361
- DCTN6: ExTRI2 (6 up, 3 down); PMID 30393128, 27452523, 19447221, 23840429, 22843228, 7209112, 24691500, 21790895 and 2 more
- DDAH2: ExTRI2 (2 up, 0 down); PMID 33335577
- DDIT4 (DNA damage inducible transcript 4): ExTRI2 (2 up, 0 down); PMID 25359525, 34730176, 26296313, 17039268
- DDR2: ExTRI2; PMID 26772530
- DDX20: ExTRI2; PMID 25083991
- DEDD: ExTRI2; PMID 11346652
- DEFA1 (defensin alpha 1): ExTRI2; PMID 37254949
- DEFB1: ExTRI2 (2 up, 1 down); PMID 23870035, 19460328, 28178273
- DEFB103B: ExTRI2 (8 up, 0 down); PMID 36985716, 23300722, 19523197, 37525428, 26417692, 17617590, 21071608, 21048787 and 1 more
- DEFB114: ExTRI2; PMID 34619281
- DEFB124 (defensin beta 124): ExTRI2 (2 up, 0 down); PMID 24955228
- DEFB4A: ExTRI2, HTRI, TRRUST, GEREDB (123 up, 0 down); PMID 12682256, 11207625, 18556347, 21501152, 25481183, 11781391, 26480200, 19523197 and 68 more
- DEFB4B (defensin beta 4B): ExTRI2, DoRothEA_A (4 up, 0 down); PMID 12682256, 15494486, 16301652, 10603376, 15272231
- DGAT2: ExTRI2; PMID 36096355
- DICER1: ExTRI2; PMID 34658787, 37278925, 33093650, 25823824
- DIO2: ExTRI2 (2 up, 0 down); PMID 16728495
- DKK1: ExTRI2; PMID 32468044, 28579529
- DKK4: ExTRI2; PMID 18508042
- DLGAP5: ExTRI2; PMID 21549688
- DLL1: ExTRI2; PMID 35750470
- DLL4: ExTRI2 (3 up, 0 down); PMID 31165736, 26766040, 26712946
- DMBT1: ExTRI2; PMID 17548659, 20824812
- DMP1: ExTRI2 (3 up, 3 down); PMID 17546045, 26902421, 21062982, 35726215
- DNAJA1: ExTRI2; PMID 37977037
- DNASE1L2: ExTRI2; PMID 15203207
- DNM2: ExTRI2 (3 up, 0 down); PMID 25582828, 29744878
- DNMT1: ExTRI2, NTNU Curated (11 up, 0 down); PMID 24025864, 26848521, 25378232, 25015109, 28318634, 27259275, 18083845, 23145775 and 3 more
- DNMT3A: ExTRI2; PMID 29320732
- DNMT3B: ExTRI2 (4 up, 0 down); PMID 27223069
- DPP4: ExTRI2 (2 up, 0 down); PMID 28179397, 32956626, 36228975
- DRAM1: ExTRI2; PMID 32265434
- DRD1: ExTRI2 (3 up, 0 down); PMID 36410273
- DRD2: ExTRI2, TRRUST, NTNU Curated (3 up, 0 down); PMID 17317773, 18354387, 11818506, 17869311, 22232965, 17960767, 30114693
- DSC2: ExTRI2; PMID 23652796
- DTX1: ExTRI2; PMID 21983543
- DUOX1: ExTRI2 (2 up, 0 down); PMID 33658823, 22234502
- DUOX2: ExTRI2 (9 up, 0 down); PMID 18523147, 23296709, 31548328, 24352801, 33658823, 22234502
- DUOXA2: ExTRI2; PMID 31548328
- DUSP1: ExTRI2 (5 up, 3 down); PMID 18508759, 22178882, 31376731, 22171160, 22330073, 21718312, 19553005, 23637839 and 1 more
- DUSP19: ExTRI2; PMID 31813339
- DUSP2: ExTRI2 (2 up, 0 down); PMID 29534174, 16497877, 11279141
- DYNC1H1: ExTRI2; PMID 16973969
- DYRK1A (dual specificity tyrosine phosphorylation regulated kinase 1A): ExTRI2; PMID 35917097
- E2F2: ExTRI2; PMID 37313303
- EBI3: ExTRI2, TRRUST, TFactS, CytReg, DoRothEA_A (14 up, 0 down); PMID 9733827, 15728491, 24214980, 17947455, 37310504, 15793300, 35223841, 16639698 and 1 more
- EBP (EBP cholestenol delta-isomerase): ExTRI2 (3 up, 0 down); PMID 9212164
- EDA: ExTRI2 (2 up, 0 down); PMID 31923415, 33594251
- EDAR: ExTRI2 (2 up, 0 down); PMID 11882293, 19619491
- EDARADD: ExTRI2; PMID 28024466, 37838280
- EDN1: ExTRI2, TRRUST, DoRothEA_A (53 up, 4 down); PMID 21334436, 33245410, 27391329, 12670494, 12871749, 15855633, 36358633, 26342031 and 39 more
- EDNRB: ExTRI2 (2 up, 0 down); PMID 12522118
- EFHD2: ExTRI2 (2 up, 0 down); PMID 23700395, 19693767
- EFNA1: ExTRI2 (2 up, 0 down); PMID 12213581, 11278471
- EGF: ExTRI2 (2 up, 0 down); PMID 20035721, 37015904, 36343453
- EGFL7: ExTRI2; PMID 27650497, 36072982
- EGFR: ExTRI2, HTRI, TRRUST, DoRothEA_A (10 up, 2 down); PMID 14678988, 17881446, 18367518, 21963853, 12469217, 18577466, 20410275, 35456461
- EGLN1: ExTRI2; PMID 25635047
- EGLN3: ExTRI2 (3 up, 0 down); PMID 28054119, 22948157, 33749901, 33896237
- EGOT: ExTRI2; PMID 33789981
- EGR1 (early growth response 1): ExTRI2, TRRUST (18 up, 3 down); PMID 21983014, 17967787, 28881635, 31489800, 25553923, 10399797, 15616591, 17257596 and 8 more
- EGR2: ExTRI2 (5 up, 0 down); PMID 25553923, 26635523, 23485457, 33011290
- EGR3 (early growth response 3): ExTRI2 (4 up, 0 down); PMID 23485457, 33011290, 34038062
- EHD1: ExTRI2; PMID 29549343
- EHF: ExTRI2 (2 up, 0 down); PMID 35986089, 18475289
- EIF2AK2: ExTRI2 (5 up, 0 down); PMID 22873641, 34274364, 26906558, 23946454, 10373514, 9029159
- EIF3J: ExTRI2 (2 up, 0 down); PMID 37515335
- EIF4E: ExTRI2 (3 up, 0 down); PMID 26397141, 23467026, 14645512
- ELF3: ExTRI2, TRRUST, TFactS, DoRothEA_A (10 up, 0 down); PMID 12746898, 29550824, 11036073, 35792833, 18475289, 23687337, 10049594
- ELK1: ExTRI2 (5 up, 0 down); PMID 15314185, 17724016, 20554912, 18752500, 25004251
- ELOVL2: ExTRI2; PMID 37920878
- ELOVL7: ExTRI2; PMID 37251958
- ENAH: ExTRI2 (6 up, 0 down); PMID 36711751, 37024946
- ENG: ExTRI2; PMID 30753095, 9845534
- ENO2 (enolase 2): ExTRI2; PMID 37935328
- ENPP2: ExTRI2 (2 up, 0 down); PMID 38201482, 20356387, 15930494
- ENTPD1: ExTRI2; PMID 26549640
- EOMES: ExTRI2 (5 up, 0 down); PMID 26243725, 28193872, 27324129
- EPAS1: ExTRI2 (13 up, 0 down); PMID 27373423, 34342085, 31251999, 26647960, 30405206, 29747385, 23713977, 30096845 and 5 more
- EPHA1: ExTRI2 (2 up, 0 down); PMID 37700193, 33199830
- EPHA4: ExTRI2; PMID 36866759, 25190507
- EPHB2: ExTRI2 (2 up, 0 down); PMID 24277482, 26492598, 24503541
- ERAP2: ExTRI2, TRRUST; PMID 20103633
- ERBB2: ExTRI2 (11 up, 0 down); PMID 23346199, 19138055, 15743888, 28820056, 23065756, 21757288, 9188464, 15087380 and 1 more
- ERBB3: ExTRI2 (2 up, 0 down); PMID 26595522, 32206115
- EREG: ExTRI2 (3 up, 1 down); PMID 36202915, 27808402, 25450861, 12221085, 37227084
- ERVW-1: ExTRI2 (2 up, 0 down); PMID 17258784, 23028727
- ESM1: ExTRI2; PMID 24340011
- ETFA: ExTRI2; PMID 24394546
- ETS1: ExTRI2 (5 up, 0 down); PMID 23552426, 37087499, 32612120, 31396656, 32435511
- ETV1: ExTRI2; PMID 31966787
- ETV6: ExTRI2; PMID 35306921
- EZH1: ExTRI2; PMID 36005299, 30228822
- EZH2: ExTRI2 (4 up, 1 down); PMID 25255445, 30716533, 36263173, 36005299, 22593192, 26773042, 19657361
- F11R: ExTRI2 (4 up, 3 down); PMID 31004933, 36214988, 21703019, 20932985, 25959385
- F2: ExTRI2; PMID 15555528
- F2RL1: ExTRI2; PMID 21871560
- F2RL3: ExTRI2; PMID 21164077
- F3: ExTRI2, TRRUST, TFactS, GEREDB, NTNU Curated, DoRothEA_A (67 up, 2 down); PMID 11057875, 11157486, 19167713, 9867853, 12746898, 20303465, 15242552, 12753293 and 66 more
- F7: ExTRI2; PMID 12697128
- FABP4: ExTRI2 (7 up, 1 down); PMID 37553521, 11108735, 26687459, 23048071, 36070137, 26492950, 21406501
- FABP5: ExTRI2 (2 up, 0 down); PMID 37414211, 20424164, 25147052, 33837625
- FABP6: ExTRI2; PMID 17909007
- FADD: ExTRI2 (2 up, 0 down); PMID 28779128, 25123132
- FANCD2: ExTRI2 (3 up, 1 down); PMID 23538752, 25838973, 24040035, 19934314, 23764397
- FAS: ExTRI2, TRRUST, TFactS, NTNU Curated, DoRothEA_A (52 up, 8 down); PMID 19628709, 9733827, 16784892, 10022897, 10871852, 16317104, 7528667, 11473033 and 46 more
- FASLG: ExTRI2, TRRUST, TFactS, DoRothEA_A (88 up, 2 down); PMID 12655294, 16770006, 10671224, 14563113, 15160330, 30003828, 10508269, 20203265 and 61 more
- FASN: ExTRI2; PMID 36096355, 25674239
- FBXO32: ExTRI2 (9 up, 0 down); PMID 28930190, 17131360, 35448536, 23038752, 24453411, 32843684, 16928772, 21300557 and 2 more
- FCAMR: ExTRI2 (3 up, 0 down); PMID 19682689
- FCER2: ExTRI2 (12 up, 1 down); PMID 15469741, 16326421, 12872985, 9796920, 17140663, 9366415, 17513763, 8977198 and 1 more
- FCGR1A: ExTRI2 (2 up, 0 down); PMID 16516295, 9748323
- FCGR2B (Fc gamma receptor IIb): ExTRI2 (2 up, 0 down); PMID 28960214, 17878340
- FCRL5: ExTRI2 (2 up, 0 down); PMID 27065451
- FEN1 (flap structure-specific endonuclease 1): ExTRI2; PMID 31467180
- FFAR2: ExTRI2; PMID 25298143
- FGB: ExTRI2 (3 up, 0 down); PMID 15530472, 17189875, 25265579
- FGF16: ExTRI2 (4 up, 0 down); PMID 20097674
- FGF2: ExTRI2 (31 up, 2 down); PMID 23232059, 22872788, 31088682, 15142448, 23331079, 22323467, 18234850, 26811540 and 14 more
- FGF23 (fibroblast growth factor 23): ExTRI2 (5 up, 0 down); PMID 25458698, 25739891, 26773502, 30504710
- FGF4: ExTRI2; PMID 31658764
- FGF8: ExTRI2, TRRUST (2 up, 0 down); PMID 16683270
- FGFBP1: ExTRI2 (3 up, 2 down); PMID 23104116, 28710602, 24938357
- FGFR1: ExTRI2; PMID 37867436
- FGFR3: ExTRI2; PMID 33100272
- FGG: ExTRI2, TFactS; PMID 17543500, 25265579
- FGL2 (fibrinogen like 2): ExTRI2 (3 up, 0 down); PMID 23432784, 26482204, 35749999
- FKBP5: ExTRI2 (2 up, 0 down); PMID 24500711, 31113877
- FLT3: ExTRI2; PMID 22566605
- FLT3LG: ExTRI2; PMID 24764515
- FLT4: ExTRI2, TRRUST; PMID 19901262, 21166921
- FMN2: ExTRI2; PMID 23375502
- FN1 (fibronectin 1): ExTRI2, TRRUST, TFactS, DoRothEA_A (64 up, 7 down); PMID 10649441, 10867646, 22223884, 20378855, 24222127, 11027516, 17065349, 36316415 and 45 more
- FOS: ExTRI2 (36 up, 0 down); PMID 15314185, 15155743, 24386331, 34452995, 23553791, 34089814, 34566650, 35453507 and 40 more
- FOXC1: ExTRI2 (3 up, 0 down); PMID 28629477, 22249250
- FOXC2: ExTRI2 (2 up, 0 down); PMID 25289898, 12221085
- FOXD1: ExTRI2; PMID 30792394
- FOXF2: ExTRI2; PMID 12221085
- FOXK2: ExTRI2; PMID 31281520
- FOXM1: ExTRI2 (2 up, 1 down); PMID 32080887, 29472532, 36943641
- FOXP3: ExTRI2, TRRUST, IntAct (37 up, 10 down); PMID 20462637, 26365427, 19701891, 22576743, 21508258, 20064449, 19845758, 35174623 and 28 more
- FSCN1: ExTRI2 (28 up, 0 down); PMID 24527098, 26362504, 21937440, 25213863, 35158803, 21300980, 3112660, 31239273 and 5 more
- FSHR: ExTRI2 (2 up, 0 down); PMID 31102283, 34971586
- FSTL1 (follistatin like 1): ExTRI2 (2 up, 0 down); PMID 19109154, 23989979
- FTH1: ExTRI2 (13 up, 1 down); PMID 18931039, 16611629, 25766329, 19258503, 24066693, 15537542, 19829748, 15611622 and 3 more
- FTMT: ExTRI2, TFactS (3 up, 0 down); PMID 7797515, 25624418, 32455741
- FTO: ExTRI2; PMID 31239444
- FURIN: ExTRI2 (2 up, 0 down); PMID 20980434
- FUT1 (fucosyltransferase 1 (H blood group)): ExTRI2; PMID 21365246
- FUT2: ExTRI2 (2 up, 0 down); PMID 21365246, 37007789
- FUT3: ExTRI2 (2 up, 0 down); PMID 28973293
- FUT4: ExTRI2 (5 up, 0 down); PMID 26094873, 35625673, 29208566, 21365246
- FUT5: ExTRI2 (2 up, 0 down); PMID 28973293
- FUT6: ExTRI2 (2 up, 0 down); PMID 28973293
- FXYD5: ExTRI2; PMID 31867269, 18263667
- FYN: ExTRI2; PMID 32998341
- FZD1: ExTRI2; PMID 28276104, 20667980
- G0S2: ExTRI2; PMID 19706769
- G3BP1: ExTRI2; PMID 22447108
- G6PD (glucose-6-phosphate dehydrogenase): ExTRI2 (6 up, 0 down); PMID 33041664, 33292264, 8356804
- GAD1: ExTRI2; PMID 33542926
- GADD45B: ExTRI2 (20 up, 3 down); PMID 26441517, 12162804, 15797874, 21796632, 23329662, 16167336, 18576389, 15642734 and 21 more
- GAL: ExTRI2; PMID 21352816
- GAS7 (growth arrest specific 7): ExTRI2 (2 up, 0 down); PMID 28895026
- GATA3: ExTRI2, TRRUST, DoRothEA_A (10 up, 0 down); PMID 20660789, 20937549, 11135577, 32461377, 28842936, 19686049, 23184953, 15039422 and 3 more
- GATA4: ExTRI2; PMID 36860162
- GBA2 (glucosylceramidase beta 2): ExTRI2; PMID 30651583
- GBP1: ExTRI2, GEREDB (2 up, 0 down); PMID 14741045
- GBP2: ExTRI2; PMID 12221085
- GCH1: ExTRI2 (5 up, 0 down); PMID 15604419, 18423409, 17438682
- GCLC: ExTRI2, TRRUST (16 up, 5 down); PMID 11233143, 35298964, 16076490, 20159942, 13679058, 15485876, 28993271, 9626582 and 15 more
- GDF10: ExTRI2; PMID 31381959
- GDF15: ExTRI2 (3 up, 0 down); PMID 26752615, 28891811, 15757899, 27771295
- GFAP: ExTRI2, TRRUST, TFactS (11 up, 2 down); PMID 16516312, 20471977, 18055541, 24488095, 31138231, 35386692, 16672668, 24905175 and 6 more
- GFPT2: ExTRI2 (2 up, 0 down); PMID 30885209
- GFRA1: ExTRI2 (2 up, 0 down); PMID 27754745, 19188437
- GGT1 (gamma-glutamyltransferase 1): ExTRI2; PMID 18996094
- GH1: ExTRI2 (2 up, 0 down); PMID 8515075, 8482532, 1732723, 8496601
- GHRHR: ExTRI2; PMID 32123064
- GJA3: ExTRI2 (2 up, 0 down); PMID 20110337
- GJB2: ExTRI2 (2 up, 0 down); PMID 30710344, 19047647
- GLB1: ExTRI2; PMID 15322231
- GLI1: ExTRI2 (3 up, 0 down); PMID 25252859, 27877222, 22809693, 23548480, 35805202, 31949572
- GLI2: ExTRI2; PMID 30001532
- GLI4: ExTRI2; PMID 35838496
- GLRX (glutaredoxin): ExTRI2; PMID 27224303
- GLS: ExTRI2 (6 up, 0 down); PMID 37325614, 24122876, 24268627, 37434399, 23219172, 29515166, 20832749
- GLS2: ExTRI2; PMID 37325614
- GLUD1: ExTRI2; PMID 33542926
- GNS (glucosamine (N-acetyl)-6-sulfatase): ExTRI2; PMID 30189394
- GOLM1: ExTRI2 (4 up, 0 down); PMID 33540642
- GPBAR1: ExTRI2; PMID 36755021
- GPHB5: ExTRI2 (3 up, 0 down); PMID 19095738
- GPIHBP1: ExTRI2; PMID 31002917
- GPLD1: ExTRI2; PMID 19478552
- GPR68: ExTRI2 (3 up, 0 down); PMID 25856770, 28174749
- GPX4: ExTRI2 (8 up, 0 down); PMID 16223606, 37765018, 37268653, 38188604, 38034017
- GRIA1: ExTRI2 (2 up, 0 down); PMID 12460558
- GRIN1: ExTRI2, TRRUST (3 up, 0 down); PMID 15950782, 14970236
- GRK2: ExTRI2; PMID 24036448
- GRM2 (glutamate metabotropic receptor 2): ExTRI2 (4 up, 0 down); PMID 16764720, 23670591
- GRM3: ExTRI2; PMID 16764720
- GRN: ExTRI2 (3 up, 1 down); PMID 29031143, 31454754, 16873554
- GSR: ExTRI2; PMID 33658823
- GSS: ExTRI2 (4 up, 0 down); PMID 22075492, 30326393, 23318928, 22244891
- GSTA1: ExTRI2; PMID 15090468
- GSTK1: ExTRI2 (3 up, 0 down); PMID 25271104, 8770536, 18554678
- GSTO1: ExTRI2; PMID 20435892
- GSTP1: ExTRI2, TRRUST, DoRothEA_A (6 up, 0 down); PMID 15013838, 14555224, 20387634, 25271104, 15313425
- GUCY2C (guanylate cyclase 2C): ExTRI2; PMID 16618413
- GUSB (glucuronidase beta): ExTRI2 (3 up, 0 down); PMID 29188532
- GYS1: ExTRI2; PMID 37660913
- GZMB: ExTRI2 (3 up, 0 down); PMID 31676069, 16547254, 12700414, 24752302, 35174079
- H2AJ: ExTRI2; PMID 31906036
- HAMP: ExTRI2 (10 up, 2 down); PMID 16494782, 19652026, 21685415, 37625604, 23028567, 27667162, 33835366, 27999284 and 7 more
- HAS1: ExTRI2 (11 up, 0 down); PMID 36719758, 16723203, 33841016, 16258173, 18400745, 17085450, 15905585
- HAS2: ExTRI2 (8 up, 0 down); PMID 31932306, 33841016, 35580697, 32416730, 31273816, 11318944, 17307735, 25183006 and 2 more
- HAS3: ExTRI2 (2 up, 0 down); PMID 28107185, 25843802
- HAVCR2: ExTRI2; PMID 31109341
- HBEGF: ExTRI2, TRRUST (6 up, 0 down); PMID 22641673, 17001310, 34022175, 7713868
- HBG1: ExTRI2; PMID 24314748
- HCAR2: ExTRI2 (2 up, 1 down); PMID 25320346, 29066482, 36235813
- HDAC2: ExTRI2 (5 up, 0 down); PMID 29254296, 28783139, 37082996, 37026209
- HDAC7: ExTRI2, TRRUST; PMID 21243522, 35756932
- HDC (histidine decarboxylase): ExTRI2 (2 up, 0 down); PMID 19103154
- HDGF: ExTRI2; PMID 21468425
- HGF (hepatocyte growth factor): ExTRI2 (8 up, 2 down); PMID 24569592, 29844123, 18937212, 33834669, 25906153, 16497877, 18234850, 11112425 and 4 more
- HIF1A: ExTRI2, TRRUST, NTNU Curated, DoRothEA_A (120 up, 3 down); PMID 18498249, 17898080, 18393939, 34229478, 19950212, 18432192, 19414801, 15240510 and 95 more
- HIF3A: ExTRI2 (2 up, 0 down); PMID 25847716, 21069422, 29643458
- HK2 (hexokinase 2): ExTRI2 (4 up, 0 down); PMID 29696133, 33718248, 38044588, 36264688, 23866118
- HK3: ExTRI2; PMID 33980323
- HLA-A: ExTRI2, GEREDB (3 up, 1 down); PMID 1565643, 9725221, 18425730, 8265591
- HLA-B: ExTRI2; PMID 9725221
- HLA-C: ExTRI2; PMID 11312255, 1901405, 25889792, 18511806
- HLA-DRA: ExTRI2 (2 up, 0 down); PMID 16619292
- HLA-DRB1 (major histocompatibility complex, class II, DR beta 1): NTNU Curated; PMID 15964798
- HLA-DRB4 (major histocompatibility complex, class II, DR beta 4): ExTRI2 (2 up, 0 down); PMID 17143496, 27110557
- HLA-E: ExTRI2, NTNU Curated (4 up, 0 down); PMID 1423646, 8428579, 11137213
- HLA-F: ExTRI2, TRRUST, TFactS, DoRothEA_A (6 up, 0 down); PMID 11137213, 9725221, 25461528
- HLA-G: ExTRI2 (7 up, 2 down); PMID 8550813, 17072500, 37450351, 30802770, 11137213, 19758196
- HMGA2: ExTRI2 (2 up, 0 down); PMID 31234706, 35838559
- HMGB1: ExTRI2 (32 up, 10 down); PMID 30887719, 33575082, 31288145, 21617575, 29323707, 25548221, 24447680, 34704526 and 32 more
- HMGCS2: ExTRI2; PMID 28528772
- HMOX1: ExTRI2, TRRUST, TFactS, DoRothEA_A (96 up, 22 down); PMID 8016102, 22488045, 20430013, 27185786, 16181106, 10731581, 25605059, 11454666 and 88 more
- HNRNPD: ExTRI2 (3 up, 0 down); PMID 35396527
- HNRNPR: ExTRI2; PMID 12147250
- HOTAIR: ExTRI2 (2 up, 0 down); PMID 30353135, 30635945, 34887871, 31639408, 37967739, 33979709
- HOXA10: ExTRI2; PMID 35553652
- HOXC4: ExTRI2 (4 up, 0 down); PMID 23178148
- HPSE: ExTRI2, TRRUST (29 up, 1 down); PMID 14558943, 17715045, 28478303, 28938567, 27016342, 28490587, 19956890, 25727320 and 12 more
- HRAS: ExTRI2; PMID 1598201, 8406494, 29858072
- HRG: ExTRI2; PMID 32929358
- HRH1: ExTRI2; PMID 15576632
- HS3ST3B1: ExTRI2; PMID 26575945
- HSD11B1: ExTRI2 (9 up, 0 down); PMID 23512810, 24086653, 22294469, 24413279
- HSD11B2: ExTRI2, TRRUST, TFactS, NTNU Curated, DoRothEA_A (2 up, 5 down); PMID 15659537, 20427719
- HSD17B1: ExTRI2; PMID 31992765
- HSD17B4: ExTRI2 (4 up, 0 down); PMID 25448063
- HSD3B2: ExTRI2; PMID 31992765
- HSH2D: ExTRI2; PMID 16547253
- HSP90AA1: ExTRI2 (5 up, 0 down); PMID 17724475, 10760591, 25547980, 25497868, 36343453
